P-selectin glycoprotein ligand 1 (gene SELPLG, UniProt A7WPA6, BMDBP02013)

Organism: Bos taurus
Type: enzyme
General function: Involved in protein binding

Associated metabolites:
Sucrose